PSMD11: innate immunity interactions
Curated in InnateDB. Organism: Homo sapiens.

- APP physically associates with PSMD11 (physical association). protein array, PMID 21832049